SETD5 (SET domain containing 5)
Signalling relations curated in SPIKE. Organism: Homo sapiens.

- Interacts with: LDOC1 (Y2H) [PMID 19060904]; CCDC85B (Y2H) [PMID 16189514]; DPPA2 (Y2H) [PMID 16189514]; TRAF2 (Y2H) [PMID 16189514, 17145710]